EC 3.5.1.87: N-carbamoyl-L-amino-acid hydrolase

Reaction catalysed:
- an N-carbamoyl-L-alpha-amino acid + H2O + 2 H(+) = an L-alpha-amino acid + NH4(+) + CO2
Other names: L-carbamoylase; L-N-carbamoylase; N-carbamoylase; N-carbamoyl L-amino acid amidohydrolase; N-carbamoyl-L-amino acid amidohydrolase
Comments:
- This enzyme, along with EC 3.5.1.77, EC 5.1.99.5 and EC 3.5.2.2, forms part of the reaction cascade known as the 'hydantoinase process', which allows the total conversion of D,L-5-monosubstituted hydantoins into optically pure D- or L-amino acids.
- The enzyme from Alcaligenes xylosoxidans has broad specificity for carbamoyl-L-amino acids, although it is inactive on the carbamoyl derivatives of glutamate, aspartate, arginine, tyrosine or tryptophan.
- The enzyme from Sinorhizobium meliloti requires a divalent cation for activity and can hydrolyze N-carbamoyl-L-tryptophan as well as N-carbamoyl L-amino acids with aliphatic substituents.
- The enzyme is inactive on derivatives of D-amino acids.
- In addition to N-carbamoyl L-amino acids, the enzyme can also hydrolyze formyl and acetyl derivatives to varying degrees.
Class: Hydrolases (EC 3.-.-.-) > Acting on carbon-nitrogen bonds, other than peptide bonds (EC 3.5.-.-) > In linear amides (EC 3.5.1.-)
Rhea reactions: an N-carbamoyl-L-alpha-amino acid + H2O + 2 H(+) = an L-alpha-amino acid + NH4(+) + CO2 (RHEA:17581)
Cofactors recorded on its proteins: Mn(2+) (5), Ni(2+) (5), Co(2+) (5), Fe(2+) (5)

Swiss-Prot proteins (5 in 4 organisms):
- Geobacillus stearothermophilus (Bacillus stearothermophilus): amaB (P37113), amaB (Q53389)
- Paenarthrobacter aurescens (Arthrobacter aurescens): hyuC (Q9F464)
- Pseudomonas sp. (strain NS671): hyuC (Q01264)
- Rhizobium meliloti (Ensifer meliloti) (Sinorhizobium meliloti): hyuC (Q6DTN4)
